Reaction: 3'-AMP (MNXM1102173) + H2O (WATER) = adenosine (MNXM1105760) + phosphate (MNXM9)
Mass and charge balanced.

The same reaction in each source database:
- BiGG: Adenosine + Phosphate = 3  AMP C10H12N5O7P + H2O H2O
- BiGG: Adenosine + Phosphate = H2O H2O + 3  AMP C10H12N5O7P
- KEGG: 3'-AMP + H2O <=> Adenosine + Orthophosphate
- MetaCyc: adenosine 3'-monophosphate + H2O => adenosine + phosphate
- Rhea: 3'-AMP + H2O = adenosine + phosphate
- SABIO-RK: H2O + Adenosine 3'-phosphate = Phosphate + Adenosine
- ModelSEED: H2O + 3'-AMP = Phosphate + Adenosine
- VMH: Water + 3-AMP(2-) => hydrogenphosphate + Adenosine

Names: 3'-nucleotidase (AMP), lysosome; 3'-nucleotidase (AMP) (periplasm); 3 nucleotidase 3 AMP; adenosine 3'-phosphate phosphohydrolase; 3'-Adenosine monophosphate phosphohydrolase; 3'-nucleotidase (3'-AMP); 3'-nucleotidase (AMP); R01562; 3NTD7pp; acid phosphatase; inositol-phosphate phosphatase; 3'-nucleotidase
EC numbers: 3.1.3; 3.1.3.2 (acid phosphatase); 3.1.3.25 (inositol-phosphate phosphatase); 3.1.3.31 (Deleted entry); 3.1.3.6 (3'-nucleotidase)
Source identifiers: BiGG 3NTD7l, BiGG 3NTD7pp, BiGG 3NUCLE1, KEGG R01562, MetaCyc RXN-14126, Rhea 27898, SABIO-RK 305, ModelSEED rxn01139, ModelSEED rxn17763, VMH 3NTD7l
MetaNetX MNXR190452
